DNAJB8-AS1 (Homo sapiens): relations recorded in Comparative Toxicogenomics Database

DNAJB8-AS1 is affected by benzo[a]pyrene [PMID 30157460]; bisphenol A [PMID 31601247].